CG6660, CG6660 gene product from transcript CG6660-RA (Drosophila melanogaster)
============================================================

Lipid-related gene in the LIPID MAPS Proteome Database (LMP008917). Gene ID 42708. UniProt Q9VCT3.

Synonyms: Dmel\CG6660
Map Location: 94D3-94D4
Catalytic Activity: A very-long-chain acyl-CoA + malonyl-CoA = CoA + a very-long-chain 3-oxoacyl-CoA + CO(2).
Similarity: Belongs to the ELO family.
GO function: transferase activity (IEA)
GO process: fatty acid biosynthetic process (IEA)
GO component: integral component of membrane (IEA)
Domains: ELO family